ROX1 (SGD:S000006269)
GO-CAM causal activity model. Organism: Saccharomyces cerevisiae S288C.

Annotated activities:
- ROX1 has DNA binding, bending [direct assay: PMID 10446242]
- ROX1 has DNA-binding transcription repressor activity, RNA polymerase II-specific [mutant phenotype: PMID 10446242]
- ROX1 has cis-regulatory region sequence-specific DNA binding; input ATF1 [direct assay: PMID 10487921]
- ROX1 acts in negative regulation of transcription by RNA polymerase II (part of cellular response to increased oxygen levels; input RNR3) [mutant phenotype: PMID 16835445]
- ROX1 acts in negative regulation of transcription by RNA polymerase II (part of cellular response to increased oxygen levels; input FET4) [mutant phenotype: PMID 12095998]
- ROX1 acts in negative regulation of transcription by RNA polymerase II (part of cellular response to increased oxygen levels; input OLE1) [mutant phenotype: PMID 9388292]
- ROX1 acts in negative regulation of transcription by RNA polymerase II (part of cellular response to increased oxygen levels; input COX5B) [mutant phenotype: PMID 2546055, PMID 2847035]
- ROX1 acts in negative regulation of transcription by RNA polymerase II (input RNR4) [mutant phenotype: PMID 16835445]
- ROX1 acts in negative regulation of transcription by RNA polymerase II (part of cellular response to increased oxygen levels; input HEM13) [mutant phenotype: PMID 1588959]
- ROX1 acts in negative regulation of transcription by RNA polymerase II (part of cellular response to increased oxygen levels; input CYC7) [mutant phenotype: PMID 3062365]
- ROX1 acts in negative regulation of transcription by RNA polymerase II (part of cellular response to salt stress) [mutant phenotype: PMID 21299653]
- ROX1 acts in negative regulation of transcription by RNA polymerase II (part of cellular response to increased oxygen levels; input ROX1) [mutant phenotype: PMID 10446242]
- ROX1 acts in negative regulation of transcription by RNA polymerase II (part of cellular response to increased oxygen levels; input RNR2) [mutant phenotype: PMID 16835445]
- ROX1 acts in negative regulation of transcription by RNA polymerase II (part of cellular response to increased oxygen levels; input ANB1) [mutant phenotype: PMID 10446242, PMID 3062365]
- ROX1 acts in negative regulation of transcription by RNA polymerase II (part of cellular response to increased oxygen levels; input ATF1) [mutant phenotype: PMID 10487921]
- ROX1 acts in negative regulation of transcription by RNA polymerase II (part of cellular response to increased oxygen levels; input SMF3) [mutant phenotype: PMID 12051835]
- ROX1 acts in negative regulation of transcription by RNA polymerase II (part of cellular response to increased oxygen levels; input NCP1) [mutant phenotype: PMID 9388292]
- ROX1 acts in cellular response to osmotic stress [genetic interaction: PMID 23435728]
- ROX1 acts in negative regulation of transcription by RNA polymerase II (input ERG11) [mutant phenotype: PMID 21299653]
- ROX1 has sequence-specific DNA binding [direct assay: PMID 10446242]
- ROX1 has transcription corepressor activity [mutant phenotype: PMID 14665463]
Other statements:
- ROX1 (located in chromatin) [curator inference: PMID 10446242]